Ilf2: innate immunity interactions
Curated in InnateDB. Organism: Mus musculus.

- Eed physically associates with Ilf2 (physical association). coimmunoprecipitation, stem cell, embryo, PMID 24457600